acetone degradation II (to acetoacetate)

Organisms with evidence: Xanthobacter versatilis
Source: MetaCyc

Steps:
1. acetone + hydrogencarbonate + 2 ATP + 3 H2O => acetoacetate + 2 AMP + 4 phosphate + 4 H+ (EC 6.4.1.6; 6.4.1.6-RXN)
   enzyme: acetone carboxylase [Xanthobacter autotrophicus], encoded by acxA (Xaut_3509) + acxB (Xaut_3510) + acxC (Xaut_3511); cofactors: Mg2+, Fe3+, Mn2+, Zn2+; activated by K+

Genes (3): acxA, acxB, acxC

Identifier: PWY-5533
Synonyms: isopropanol degradation; acetone degradation II (to acetoacetic acid)
Pathway class: Acetone Degradation
Expected taxonomic range: Bacteria
